pyruvate fermentation to acetate V

Source: MetaCyc pathway diagram

Identifier: PWY-5537

Processes:
1. pyruvate + NAD+ + coenzyme A <=> CO2 + acetyl-CoA + NADH
   catalysed by: pyruvate dehydrogenase complex (PdhC, PdhA, PdhB, PdhD); pyruvate dehydrogenase complex (PdhD, PdhC, PdhA, PdhB); pyruvate dehydrogenase complex (dihydrolipoyl transacetylase, dihydrolipoyl dehydrogenase, pyruvate dehydrogenase) (needs or is activated by palmitate [chloroplast], Mg2+ [chloroplast]) (inhibited by acetyl-CoA [chloroplast], NADH [chloroplast], oleate [chloroplast]); pyruvate dehydrogenase complex (dihydrolipoyl dehydrogenase monomer, pyruvate dehydrogenase E1 component α subunit (somatic), PDC-E2, E3BP, pyruvate dehydrogenase E1 component β subunit); pyruvate dehydrogenase complex (dihydrolipoyllysine-residue acetyltransferase, dihydrolipoyl dehydrogenase-binding protein, pyruvate dehydrogenase β subunit, dihydrolipoyl dehydrogenase subunit, PDHA1); pyruvate dehydrogenase complex (pyruvate dehydrogenase dihydrolipoamide dehydrogenase component, pyruvate dehydrogenase component E1α subunit, pyruvate dehydrogenase dihydrolipoamide dehydrogenase binding protein, pyruvate dehydrogenase dihydrolipoamide acetyltransferase component, pyruvate dehydrogenase component E1β subunit); pyruvate dehydrogenase (AceE, Lpd, AceF)
2. succinate + acetyl-CoA => succinyl-CoA + acetate
   catalysed by: AarC
3. ATP + coenzyme A + succinate <=> ADP + succinyl-CoA + phosphate
   catalysed by: succinyl-CoA synthetase; succinyl-CoA synthetase (SucC, SucD); Succinyl-CoA ligase [ADP-forming] (SucC, SucD); succinyl-CoA synthetase (SucD, SucC) (needs or is activated by ADP, Mg2+); (ADP-forming) succinyl-CoA ligase (succinyl-CoA ligase alpha subunit, (ADP-forming) succinyl-CoA ligase beta subunit); succinyl-CoA synthetase (succinyl-CoA synthetase β subunit, succinyl-CoA synthetase α subunit); succinate-CoA ligase; succinyl-CoA synthetase (succinyl-CoA synthetase α-2 subunit, succinyl-CoA synthetase β subunit); succinyl-CoA synthetase [mitochondrion]
